Glycol salicylate (JAN)
KEGG drug D01557
Also called: Ethylene glycol salicylate; Norgesic (TN); Phlogont (TN)

[Properties]
* Formula: C9H10O4
* Exact mass: 182.0579
* Mol weight: 182.17

[Efficacy]
* Analgesic, Anti-inflammatory, COX inhibitor

[Targets]
* PTGS1 (COX1)
* PTGS2 (COX2)

[Pathways of the targets]
* Arachidonic acid metabolism (hsa00590)

[Class]
* Anti-inflammatory
* DG01504  Nonsteroidal anti-inflammatory drug (NSAID)
* DG01909  Anti-inflammatory drug, salicylic acid derivatives

[Classification]
* Classification of Japanese OTC drugs > Agents for integumentary system > 57 Analgesic, antipruritic, astringent, and anti-inflammatory remedies (incl. gel patches)
* Risk category of Japanese OTC drugs > Third-class OTC drugs > Inorganic and organic chemicals > Glycol salicylate
* Drug groups > Anti-inflammatory > DG01504  Nonsteroidal anti-inflammatory drug (NSAID) > DG01909  Anti-inflammatory drug, salicylic acid derivatives
* Target-based classification of drugs > Enzymes > Oxidoreductases (EC1) > Prostaglandin synthase > PTGS1 (COX1)
* Target-based classification of drugs > Enzymes > Oxidoreductases (EC1) > Prostaglandin synthase > PTGS2 (COX2)

[Comment]
* Salicylic acid derivative

[Cross-references]
* CAS: 87-28-5
* PubChem: 7848620
* LigandBox: D01557
* NIKKAJI: J55.649A
